sulfur reduction I

Organisms with evidence: Acidianus ambivalens, Acidianus infernus, Acidithiobacillus ferrooxidans, Ammonifex degensii, Aquifex pyrophilus, Desulfomicrobium baculatum, Desulfurobacterium thermolithotrophum, Desulfuromonas acetexigens, Desulfuromonas acetoxidans, Pelobacter carbinolicus, Pyrobaculum islandicum, Pyrodictium abyssi, Pyrodictium brockii, Stetteria hydrogenophila, Stygiolobus azoricus, Sulfurospirillum arcachonense, Sulfurospirillum deleyianum, Thermoproteus tenax
Source: MetaCyc

Steps:
1. S0 + H2 => hydrogen sulfide (EC 1.12.98.4; H2SOXIREDPYRO-RXN)
   enzyme: sulfur reductase [Acidianus ambivalens], encoded by sreA (Q8NKK1) + sreB (Q8NKT6) + sreC (Q8NKT5)
   enzyme: H2:sulfur oxidoreductase, gene not recorded (protein 82 kDa subunit + 72 kDa subunit + hydrogenase-sulfur reductase complex sulfur reductase subunit + hydrogenase-sulfur reductase complex hydrogenase subunit + 50 kDa subunit + cytochrome b subunit + cytochrome b subunit + cytochrome c subunit + 24 kDa subunit); cofactors: Ni2+; activated by an iron-sulfur cluster (allosteric)

Genes (3): sreA, sreB, sreC

Identifier: PWY-5332
Synonyms: sulfur respiration; sulphur respiration
Pathway class: Sulfur Reduction
Expected taxonomic range: Bacteria; Archaea
References: PMID 16346781, 16349107, 9546664, 12949162, 16232841, 2128798, 1900502, 1309514, 16535613

Summary:
General Background

The ability to reduce sulfur using H2 or organic substrates as electron donors is widespread among thermophiles. It is mostly found in hyperthermophilic archea living in volcanic habitats, and in mesophilic and thermophilic bacteria living in anoxic marine or brackish sediments, fresh water sediments, bovine rumen, hot water pools from solfataric fields, and volcanic hot springs [Hedderich99]. Some methanogens, especially the thermophilic and hyperthermophilic members of the genera Methanopyrus,Methanobacterium,Methanothermus, and Methanococcus are also able to reduce elemental sulfur to hydrogen sulfide [Stetter83].

Some of the organisms (including members of the archaebacterial genera Pyrococcus, Thermoproteus, Pyrodictum,Acidianus,Acidianus,Stygiolobus and Pyrobaculum) are able to use H2 and S0 as the sole energy source. These organisms must couple sulfur reduction to ADP phosphorylation. The majority of sulfur reducers, however, grow organotrophically, and can utilize complex substrates such as proteins. Since some of these organisms excrete organic products such as acetate or isovalerate, the metabolic significance of sulfur reduction in them is less clear [Schauder93].

Elemental sulfur is not a good substrate for enzymatic reactions because its solubility in water is very low (5 μg/L at 25 °) [Boulegue78]. One mechanism that solves the problem is the conversion of the sulfur ring to a more soluble sulfur intemediate (sometimes referred to as activated sulfur) prior to reduction [PMID 16346781]. This mechanism has been documented in Wolinella succinogenes, in which the soluble compound has been shown to be a polysulfide [Klimmek91] (see sulfur reduction II (via polysulfide)). A second possibility is the physical attachment of the microbes to the elemental sulfur, resulting in a direct conversion of sulfur to sulfide. Such physical attachment has been shown to be important during aerobic sulfur oxidation by Acidithiobacillus ferrooxidans [PMID 16349107, 16535613]. In addition, a recently purified sulfur reductase from the acidophilic hyperthermophile Acidianus ambivalens was shown to oxidize elemental sulfur in vitro without the need for hydrogen sulfide [PMID 12949162]. Since polysulfides are unstable at low pH, it is possible that S0 is the actual substrate for acidophilic organisms. With the exception of a few organisms, it is still not clear which of these two possible mechanisms is used by the different sulfur reducers.

About This Pathway

Hyperthermophilic chemolithoautotrophic archaea gain energy by reducing S0 to hydrogen sulfide using electrons from H2. Sulfur reduction in these lithotrophic organisms must be coupled to ADP phosphorylation. In Pyrodictium brockii the respiratory chain was found to contain a hydrogenase, a quinone and a c-type cytochrome [PMID 2128798, 1900502, 1309514]. The electron transport chain of Pyrodictium abyssi differs: the nine subunit complex which makes up the H2:sulfur oxidoreductase represents the entire respiratory chain of the organism, containing a hydrogenase-sulfur reductase complex hydrogenase subunit, a hydrogenase-sulfur reductase complex sulfur reductase subunit, and electron transport components, all in one stable complex. The hydrogenase-sulfur reductase complex hydrogenase subunit, which is of the Ni/Fe type, is not sensitive to oxygen.The hydrogenase-sulfur reductase complex sulfur reductase subunit, on the other hand, is irreversibly damaged by it. The complex contains 50-55 mol sulfur, 50-55 mol iron and 1.6 mol nickel per mol native complex. The enzyme has a temperature optimum of about 100 ° C [PMID 9546664].

While quite different from the hyperthermophiles, the acidophile chemolithtroph Acidithiobacillus ferrooxidans is also capable of reducing elemental sulfur to hydrogen sulfide. When five strains of Acidithiobacillus ferrooxidans were tested, all of them produced hydrogen sulfide from elemental sulfur at pH 1.5. Under argon gas hydrogen sulfide production stopped after 1 day of incubation. In contrast, under H2 hydrogen sulfide production continued for 6 days, producing much more sulfide, and suggesting that electrons from H2 were used to reduce elemental sulfur to give hydrogen sulfide [PMID 16232841].
